One subsystem of Published model iPP668, a genome-scale metabolic model of an organism that the file does not name: 23 reactions.
The model file names no subsystems; reactions are grouped by the subsystem or pathway that their identifiers have in BiGG, VMH, KEGG or MetaCyc, so a group may be only a fragment of its pathway.

1. L arginine transport in via proton antiport  vacuolar
   arg-L [cytoplasm] + h [vacuole] => arg-L [vacuole] + h [cytoplasm]

2. L aspartate transport out via proton symport  vacuolar
   asp-L [vacuole] + h [vacuole] => asp-L [cytoplasm] + h [cytoplasm]

3. CO2 vacuolar transport
   co2 [cytoplasm] <=> co2 [vacuole]

4. Glycogen vacuolar  transport  via autophagy
   glycogen [cytoplasm] => glycogen [vacuole]

5. Glucose transport  vacuolar
   glc-D [cytoplasm] <=> glc-D [vacuole]

6. L glutamate transport out via proton symport  vacuolar
   glu-L [vacuole] + h [vacuole] => glu-L [cytoplasm] + h [cytoplasm]

7. Reduced glutathione via ABC system  vacuolar
   atp [vacuole] + gthrd [cytoplasm] + h2o [vacuole] => adp [vacuole] + gthrd [vacuole] + h [vacuole] + pi [vacuole]

8. H2O transport  vacuolar
   h2o [cytoplasm] <=> h2o [vacuole]

9. L histidine transport in via proton antiport  vacuolar
   h [vacuole] + his-L [cytoplasm] => h [cytoplasm] + his-L [vacuole]

10. L cystine transport via proton symport  vacuolar
   Lcystin [vacuole] + h [vacuole] => Lcystin [cytoplasm] + h [cytoplasm]

11. L lysine transport in via proton antiport  vacuolar
   h [vacuole] + lys-L [cytoplasm] => h [cytoplasm] + lys-L [vacuole]

12. Taurcholate via ABC system  vacuolar
   atp [vacuole] + h2o [vacuole] + tchola [cytoplasm] => adp [vacuole] + h [vacuole] + pi [vacuole] + tchola [vacuole]

13. Trehalose vacuolar transport via proton symport
   h [cytoplasm] + tre [cytoplasm] <=> h [vacuole] + tre [vacuole]

14. L asparagine transport in via proton antiport  vacuolar
   asn-L [cytoplasm] + h [vacuole] => asn-L [vacuole] + h [cytoplasm]

15. L asparagine transport out via proton symport  vacuolar
   asn-L [vacuole] + h [vacuole] => asn-L [cytoplasm] + h [cytoplasm]

16. L glutamine transport in via proton antiport  vacuolar
   gln-L [cytoplasm] + h [vacuole] => gln-L [vacuole] + h [cytoplasm]

17. L glutamine transport out via proton symport  vacuolar
   gln-L [vacuole] + h [vacuole] => gln-L [cytoplasm] + h [cytoplasm]

18. L isoleucine transport in via proton antiport  vacuolar
   h [vacuole] + ile-L [cytoplasm] => h [cytoplasm] + ile-L [vacuole]

19. L isoleucine transport out via proton symport  vacuolar
   h [vacuole] + ile-L [vacuole] => h [cytoplasm] + ile-L [cytoplasm]

20. L leucine transport in via proton antiport  vacuolar
   h [vacuole] + leu-L [cytoplasm] => h [cytoplasm] + leu-L [vacuole]

21. L leucine transport out via proton symport  vacuolar
   h [vacuole] + leu-L [vacuole] => h [cytoplasm] + leu-L [cytoplasm]

22. L tyrosine transport in via proton antiport  vacuolar
   h [vacuole] + tyr-L [cytoplasm] => h [cytoplasm] + tyr-L [vacuole]

23. L tyrosine transport out via proton symport  vacuolar
   h [vacuole] + tyr-L [vacuole] => h [cytoplasm] + tyr-L [cytoplasm]

Subsystem: Transport, Vacuolar